NDUFA5: innate immunity interactions
Curated in InnateDB. Organism: Homo sapiens.

ADRB2 physically associates with NDUFA5 (physical association). coimmunoprecipitation, epithelial cell, embryonic kidney cell line, PMID 23798571